Regulon: NanR regulon
Organism: Corynebacterium glutamicum ATCC 13032
Source: RegPrecise 3
Regulator type: Transcription factor
Size: 8 genes in 3 operons
Method: comparative genomics reconstruction; positions are relative to the first gene's start codon
Biological process: Sialic acid utilization
Effector: N-acetylneuraminic acid
Regulator family: GntR/Others
Regulator locus tag: cg2936
Regulog: NanR - Corynebacteriaceae

Regulated operons:
- nanR-nanX. Site: ATCAGACATCAGACGTTTAGG at -196 (score 5.4). Genes: nanR (cg2936): Sialic acid utilization transcriptional regulator NanR, GntR family; nanX (cg2935): Neuraminidase.
- nagA-nagB-hex. Site: ATAAGACATCATACGTCCTAT at -54 (score 5.7). Genes: nagA (cg2929): N-acetylglucosamine-6-phosphate deacetylase (EC 3.5.1.25); nagB (cg2928): Glucosamine-6-phosphate deaminase (EC 3.5.99.6); hex (cg2927): Predicted hexosaminidase (EC 3.2.1.52).
- nanA-nanK-nanE. Site: ATAGGACGTATGATGTCTTAT at -180 (score 6.1). Genes: nanA (cg2931): N-acetylneuraminate lyase (EC 2.5.1.56); nanK (cg2932): N-acetylmannosamine kinase (EC 2.7.1.60); nanE (cg2933): N-acetylmannosamine-6-phosphate 2-epimerase (EC 5.1.3.9).
